Type: protein
Organism: Homo sapiens

Curated causal relations that act on it:
- CCP110 (Centriolar coiled-coil protein of 110 kDa) up-regulates the activity of [this protein] by binding.
  Evidence (PMID 16760425; Homo sapiens): We report that CP110 interacts with two different Ca2+-binding proteins, calmodulin (CaM) and centrin, in vivo. our data demonstrate a functional role for CaM binding to CP110 and suggest that CP110 cooperates with CaM and centrin to regulate progression through cytokinesis.
- AURKA (Aurora kinase A) up-regulates [this protein] by phosphorylation at Ser170 (LRIMKKTsLY).
  Evidence (PMID 21731694; Homo sapiens, breast cancer cell): Our studies show that aurora a phosphorylates centrin at serine 170 in vitro and that the serine 170 phosphorylation affects the stability of centrin by regulating its interaction with apc/c. finally we demonstrated that phosphorylation of centrin serine 170 is an absolute requirement for aurora a-mediated centriole amplification.
- PCM1 (Pericentriolar material 1 protein) up-regulates [this protein] by relocalization.
  Evidence (PMID 12403812; Homo sapiens): Rna silencing of pcm-1 leads to reduced assembly of centrin, pericentrin, and ninein at the centrosome
- FOXJ1 (Forkhead box protein J1) increases the expression of [this protein] by transcriptional regulation.
  Evidence (PMID 23822649; Homo sapiens, basal cell): FOXJ1 expression in basal cells induced the expression of a panel of cilia-associated genes, including centrin 2 ([this protein]); dynein, axonemal, heavy chain 11 (DNAH11); dynein, axonemal, intermediate chain 1 (DNAI1); dynein, axonemal, light intermediate chain 1 (DNALI1); EF-hand domain, C-terminal, containing 1 (EFHC1); sperm associated antigen 6 (SPAG6); tektin 1 (TEKT1), TEKT2 and tubulin, alpha 1a (TUBA1A; Figure 3C and Additional file 2: Table S1).

Regulated entity: CETN2
Identifier: P41208
Protein name: Centrin-2